Coniferyl aldehyde + NADPH + H+ + Oxygen <=> 5-Hydroxyconiferaldehyde + NADP+ + H2O
KEGG reaction R06572

Equation:
Coniferyl aldehyde + NADPH + H+ + Oxygen <=> 5-Hydroxyconiferaldehyde + NADP+ + H2O

Compounds:
H2O (C00001, H2O)
NADPH (C00005, C21H30N7O17P3)
NADP+ (C00006, C21H29N7O17P3)
Oxygen (C00007, O2)
H+ (C00080, H)
Coniferyl aldehyde (C02666, C10H10O3)
5-Hydroxyconiferaldehyde (C12204, C10H10O4)

Substrate-product pairs:
NADPH / NADP+ (RC00001)
Coniferyl aldehyde / 5-Hydroxyconiferaldehyde (RC00046)

Pathways:
Phenylpropanoid biosynthesis (map00940)
Metabolic pathways (map01100)
Biosynthesis of secondary metabolites (map01110)

Modules:
Monolignol biosynthesis, phenylalanine/tyrosine => monolignol (M00039)

Enzymes:
(EC 1.14.13.-)

Orthologs:
ferulate-5-hydroxylase (CYP84A, F5H, K09755): Arabidopsis FAH1, CYP84A4

Comment:
ferulate 5-hydroxylase
